Pathway figure: Ingenuity Pathway Analysis (IPA) prediction network of miR-342-3p/-5p and cardiovascular disease
Paper: The Role of miR-342 in Vascular Health. Study in Subclinical Cardiovascular Disease in Mononuclear Cells, Plasma, Inflammatory Cytokines and PANX2. Sabina L. Ray, et al. Int J Mol Sci. 2020 Oct;21(19):7217. PMC7582278, Figure 6
Candidate Homo sapiens genes, from OCR of the figure and alias matching: VEGFC, PI3, SFTPA1, IKBKG, PDGFB

Caption: Ingenuity Pathway Analysis (IPA) prediction network of miR-342-3p/-5p and cardiovascular disease. Downregulation is shown in green and upregulation in red. Orange signifies predicted activation of a molecule or biological function. Paler orange signifies a prediction of less activation. Blue signifies the inhibition of a molecule or biological function. Orange lines represent stimulation, and blue lines inhibition and grey lines reciprocal stimulation and inhibition. Solid uninterrupted lines represent a direct action and dashed interrupted lines represent an indirect action. It has been predicted, through animal knockout studies, that miR-342-5p will activate surfactant protein A1 (SFTPA1) and platelet derived growth factor subunit B (PDGFB) which, in turn, will inhibit heart failure and inflammation. miR-342-3p activates inhibitor of nuclear factor kappa B kinase regulatory subunit gamma (IKBKG), mitogen activated 3 kinase 1 (MAP3K1) and also PDGFB, which are responsible for inhibiting heart failure and inflammation. It is predicted that D-glucose will activate cardiomyopathy, TNF-α and IL-8, and that IL-8 will activate inflammation whilst TNF-α activates VEGF-C as well as activating inflammation. As some studies have suggested otherwise regarding VEGF-C activating inflammation, this arrow appears in grey. It is predicted that IL-7 will activate TNF-α, resulting in activation of inflammation, whilst phosphoinositide 3-kinase (PI3), when activated, is predicted to inhibit TNF-α and IL-8.
